RHEA:12092: acetoin racemase

Enzyme classification: EC 5.1.2.4, acetoin racemase
Equation: (S)-acetoin = (R)-acetoin
Left side:
- (S)-acetoin: CHEBI:15687; formula C4H8O2, charge 0; SMILES CC(=O)[C@H](C)O
Right side:
- (R)-acetoin: CHEBI:15686; formula C4H8O2, charge 0; SMILES CC(=O)[C@@H](C)O
Reaction SMILES (left to right): CC(=O)[C@H](C)O>>CC(=O)[C@@H](C)O
Status: approved, chemically balanced.
Gene Ontology function: GO:0047604 acetoin racemase activity
Cross-references: MetaCyc ACETOIN-RACEMASE-RXN; KEGG R02949

Literature: PMID:13837186
